Relations of Homo sapiens AGXT in HumanCyc, through Pathway Commons
The pairs below are inferred automatically from reactions and complexes. Any citations are for those, not for the pair itself.

AGXT catalyses a step that follows the step catalysed by CBS [PMID 6783036, 19531479]; CTH [PMID 6783036, 19261609, 23600844]; GPT [PMID 1931970, 6783036]; GPT2 [PMID 6783036, 11863375]; GRHPR [PMID 6783036, 16756993]; HAO1 [PMID 1703535, 2363689, 3416563, 4705431, 6783036, 9038835 and 7 more]; HAO2 [PMID 6783036]; HOGA1 [PMID 6783036, 21998747]; KYAT1 [PMID 6783036, 7883047]; KYAT3 [PMID 6783036]; KYNU [PMID 6783036, 9180257]; LDHD [PMID 6783036, 11955284, 12127981]; ME1 [PMID 6783036]; ME2 [PMID 6783036]; ME3 [PMID 6783036]; MOCOS [PMID 6783036]; MPST [PMID 6783036, 16107337]; NFS1 [PMID 6783036, 18650437]; NPL [PMID 6783036]; PAM [PMID 6783036]; PKLR [PMID 3126495, 6783036]; PKM [PMID 1854723, 6783036]; PSPH [PMID 6783036, 9188776, 12213811]; PTDSS2 [PMID 6783036, 19014349]; SCLY [PMID 6783036].
AGXT catalyses a step that follows the step catalysed by SDS [PMID 6783036, 18342636]; SHMT1 [PMID 6783036, 8505317]; SHMT2 [PMID 6783036, 8999870]; SLC16A1 [PMID 6783036]; SLC16A7 [PMID 6783036, 9783918, 9786900, 10960483, 12705896, 12739169]; SLC16A8 [PMID 6783036]; SLC1A4 [PMID 6783036, 11824937]; SLC36A1 [PMID 6783036, 12809675]; SLC38A5 [PMID 6783036]; SLC6A18 [PMID 6783036, 19478081]; VPS29 [PMID 6783036, 16737443].
AGXT catalyses a step that precedes the step catalysed by AARS1 [PMID 6783036]; AARS2 [PMID 6783036]; ALAS1 [PMID 2095458, 6783036]; ALAS2 [PMID 2095458, 6783036]; BAAT [PMID 1703535, 6783036, 9038835, 9783918, 11980911]; GARS1 [PMID 6783036]; GART [PMID 2183217, 6783036]; GATM [PMID 3800397, 6783036]; GCAT [PMID 6783036]; GLYAT [PMID 6783036]; GLYATL1 [PMID 6783036]; GLYATL2 [PMID 6783036]; GNMT [PMID 6783036]; GPT [PMID 1931970, 6783036]; GPT2 [PMID 6783036, 11863375]; GSS [PMID 447639, 6783036, 7646467]; HYI [PMID 6783036]; LDHA [PMID 6783036, 11276087]; LDHAL6A [PMID 6783036]; LDHAL6B [PMID 6783036]; LDHB [PMID 6783036, 11276087]; LDHC [PMID 6783036, 11276087]; SHMT1 [PMID 6783036, 8505317]; SHMT2 [PMID 6783036, 8999870]; SLC32A1 [PMID 6783036].
AGXT catalyses a step that precedes the step catalysed by TYW1 [PMID 6783036]; VDAC1 [PMID 6783036, 23233904]; VDAC2 [PMID 6783036]; VDAC3 [PMID 6783036].
AGXT controls consumption of L-serine zwitterion [PMID 6783036]; pyruvate [PMID 6783036, 9783918, 10960483].
AGXT controls production of 3-hydroxypyruvate [PMID 6783036, 9783918, 10960483]; L-alanine zwitterion [PMID 6783036].